Organism: Homo sapiens

Regulation collected from pathway and interaction resources:
- CCL11 (Eotaxin) activates [this gene product] [CellCall, CellChatDB, CellPhoneDB, CellTalkDB, Cui2007, DIP, DLRP, Fantom5, Guide2Pharma, HINT, HPMR, HPRD, ICELLNET, InnateDB, KEGG, Kirouac2010, Lit-BM-17, Ramilowski2015, SIGNOR, STRING, Wang, connectomeDB2020, iTALK, scConnect; PMID 10488147, 10854442, 12149192, 12761559, 16339911, 8609214, 8642344, 8676064, 9005985, 9276730, 9712872, 10699158, 10733106, 25450766, 9169459, 9207005, 12218106, 23597562, 22633458, 16102831, 10706854, 24702154]
- CCL13 (C-C motif chemokine 13) activates [this gene product] [CellCall, CellPhoneDB, CellTalkDB, DIP, DLRP, Fantom5, Guide2Pharma, HPMR, HPRD, ICELLNET, KEGG, Ramilowski2015, STRING, Wang, connectomeDB2020, iTALK, scConnect; PMID 10488147, 10854442, 12149192, 12761559, 16339911, 8609214, 8642344, 8676064, 9005985, 9276730, 9712872, 10733106, 22633458, 10699158]
- CCL7 (C-C motif chemokine 7) activates [this gene product] [CellCall, CellChatDB, CellPhoneDB, CellTalkDB, DIP, DLRP, Fantom5, Guide2Pharma, HPMR, HPRD, ICELLNET, InnateDB, KEGG, Ramilowski2015, STRING, Wang, connectomeDB2020, iTALK, scConnect; PMID 10488147, 10854442, 12149192, 12761559, 16339911, 8609214, 8642344, 8676064, 9005985, 9276730, 9712872, 10733106, 22633458, 10699158]
- CCL8 (C-C motif chemokine 8) activates [this gene product] [CellCall, CellPhoneDB, CellTalkDB, DLRP, Fantom5, Guide2Pharma, HPMR, HPRD, ICELLNET, Ramilowski2015, Wang, connectomeDB2020, iTALK, scConnect; PMID 10488147, 10854442, 12149192, 12761559, 16339911, 8609214, 8642344, 8676064, 9005985, 9276730, 9712872, 24218476, 29281969, 10699158]
- CCL24 (C-C motif chemokine 24) activates [this gene product] [CellCall, CellChatDB, CellPhoneDB, CellTalkDB, DIP, DLRP, Fantom5, Guide2Pharma, HPMR, HPRD, ICELLNET, InnateDB, KEGG, Kirouac2010, Ramilowski2015, STRING, Wang, connectomeDB2020, iTALK, scConnect; PMID 10488147, 12218106, 15207250, 16339911, 10699158, 10733106, 22633458, 16102831]
- CCL5 (C-C motif chemokine 5) activates [this gene product] [BioGRID, CellCall, CellChatDB, CellPhoneDB, CellTalkDB, Cui2007, DIP, DLRP, Fantom5, Guide2Pharma, HINT, HPMR, HPRD, ICELLNET, InnateDB, KEGG, Ramilowski2015, SIGNOR, STRING, Wang, connectomeDB2020, iTALK, scConnect; PMID 8642344, 9289016, 10733106, 7622448, 11449371, 22633458, 10699158, 10734056]
- CCL18 (C-C motif chemokine 18) inhibits (majority of sources) or activates [this gene product] [CellCall, CellTalkDB, Cellinker, ICELLNET, InnateDB, Wang, connectomeDB2020, scConnect; PMID 23951310, 29637711, 22633458, 23999500, 10640766, 24218476]
- CCL26 (C-C motif chemokine 26) activates [this gene product] [CellCall, CellChatDB, CellPhoneDB, CellTalkDB, DIP, DLRP, Fantom5, Guide2Pharma, HPMR, HPRD, ICELLNET, InnateDB, KEGG, Kirouac2010, Ramilowski2015, Wang, connectomeDB2020, iTALK, scConnect; PMID 10488147, 15207250, 16339911, 22633458, 16102831, 10699158]
- CCL14 (C-C motif chemokine 14) activates [this gene product] [CellCall, CellPhoneDB, CellTalkDB, Fantom5, HPRD, ICELLNET, InnateDB, Ramilowski2015, Wang, connectomeDB2020, iTALK; PMID 11085751, 22633458, 9346309, 9548457]
- CCL28 (C-C motif chemokine 28) activates [this gene product] [CellCall, CellChatDB, CellTalkDB, Fantom5, Guide2Pharma, HPMR, HPRD, ICELLNET, KEGG, Ramilowski2015, Wang, connectomeDB2020, iTALK, scConnect; PMID 10975800, 12964882, 22633458, 11]
- CCL15 (C-C motif chemokine 15) activates [this gene product] [CellCall, CellPhoneDB, CellTalkDB, DIP, DLRP, Fantom5, Guide2Pharma, HINT, HPMR, HPRD, ICELLNET, KEGG, Ramilowski2015, Wang, connectomeDB2020, iTALK, scConnect; PMID 10699158, 9346309, 9548457]
- CCL3 (C-C motif chemokine 3) activates [this gene product] [CellCall, CellPhoneDB, CellTalkDB, DIP, Fantom5, HPRD, KEGG-MEDICUS, Ramilowski2015, STRING, Wang, connectomeDB2020, iTALK; PMID 7594543, 24218476, 7622448]
- CCL3L1 (C-C motif chemokine 3-like 1) activates [this gene product] [CellCall, CellPhoneDB, Cellinker, Fantom5, HPRD, ICELLNET, Ramilowski2015, Wang, connectomeDB2020, iTALK; PMID 7594543, 11449371, 22633458]
- CXCL11 (C-X-C motif chemokine 11) inhibits (majority of sources) or activates [this gene product] [CellCall, CellTalkDB, DIP, Fantom5, Guide2Pharma, HPRD, ICELLNET, Ramilowski2015, Wang, connectomeDB2020, iTALK, scConnect; PMID 11110785, 15178708, 22633458]
- CCL4L1 (C-C motif chemokine 4-like) activates [this gene product] [CellCall, Ramilowski2015, Wang, connectomeDB2020; PMID 7622448, 15240137]
- CXCL10 (C-X-C motif chemokine 10) inhibits (majority of sources) or activates [this gene product] [CellCall, CellTalkDB, DIP, Fantom5, Guide2Pharma, HPRD, ICELLNET, Ramilowski2015, Wang, connectomeDB2020, iTALK, scConnect; PMID 11110785, 22633458]
- CXCL9 (C-X-C motif chemokine 9) inhibits (majority of sources) or activates [this gene product] [CellCall, CellTalkDB, DIP, Fantom5, Guide2Pharma, HPRD, ICELLNET, Ramilowski2015, Wang, connectomeDB2020, iTALK, scConnect; PMID 11110785, 22633458]
- CCL2 (C-C motif chemokine 2) activates [this gene product] [CellCall, CellTalkDB, Fantom5, Guide2Pharma, InnateDB, KEGG-MEDICUS, Ramilowski2015, Wang, connectomeDB2020, iTALK, scConnect; PMID 8642344]
- CCL4 (C-C motif chemokine 4) activates [this gene product] [CellCall, CellTalkDB, Cellinker, DIP, Fantom5, HPRD, KEGG-MEDICUS, Ramilowski2015, Wang, connectomeDB2020, iTALK; PMID 7622448]
- FGR (Tyrosine-protein kinase Fgr) acts on [this gene product] [HPRD, PhosphoPoint; PMID 10527858]
- HCK (Tyrosine-protein kinase HCK) acts on [this gene product] [HPRD, PhosphoPoint; PMID 10527858]
- Signalling regulators without a cited paper, each activates [this gene product]: ASRGL1, NAT10, PDLIM3, SCYL1, SCYL3 [KEGG]; CCL1, CXCL8 [KEGG-MEDICUS, Wang]; CCL16, CCL17, CCL19, CCL20, CCL21, CCL22, CCL23, CCL25, CX3CL1, CXCL1, CXCL12, CXCL13, CXCL14, CXCL16, CXCL2, CXCL3, CXCL5, CXCL6, GRK1, GRK2, GRK3, GRK4, GRK5, GRK6, GRK7, IL2, IL4, PF4, PF4V1, PPBP, XCL1, XCL2 [Wang]; CCL27 [CellCall, CellChatDB, KEGG, Wang]
- Signalling regulators without a cited paper, each inhibits [this gene product]: CXCR3 [Wang]
- GATA1 (Erythroid transcription factor) induces transcription of [this gene product] [DoRothEA-A, ExTRI, GEREDB, HTRI, HTRIdb, NTNU.Curated, TRRUST, DoRothEA confidence A; PMID 21041734, 22217447]
- FOXP3 (Forkhead box protein P3) regulates transcription of [this gene product] [HTRIdb; PMID 20554955]
- NFKB1 (Nuclear factor NF-kappa-B p105 subunit) induces transcription of [this gene product] [TRRUST, DoRothEA confidence D; PMID 16604092]
- RELA (Transcription factor p65) induces transcription of [this gene product] [TRRUST, DoRothEA confidence D; PMID 16604092]
- Binding partners, no direction known: AGA [Cui2007, Wang]; GNB1 [Cui2007, HINT, Wang; PMID 35570218]; GNGT1 [Cui2007, Wang]; PRB3 [Cui2007, Wang]

Intercellular roles and location: cell surface, extracellular, intracellular, plasma membrane, plasma membrane transmembrane, receptor, transmembrane

Target: CCR3
Identifier: P51677
Protein name: C-C chemokine receptor type 3